hsa-miR-939-5p
Homo sapiens, miRTarBase

Content: experimentally tested microRNA to target interactions; genes are those of the organism named

Repressed targets with strong evidence (2):
- IGF1R (insulin like growth factor 1 receptor): Luciferase reporter assay, Western blotting, qRT-PCR (site GCUUCCCUGCCCUGCCUCCCCAG); PMID 31545400
- SLC34A2 (solute carrier family 34 member 2): Flow, Immunohistochemistry, Luciferase reporter assay, qRT-PCR, Western blot; PMID 28114937

Weak evidence from CLASH, PMID 23622248 (2):
AMPD2, SH3BP2

Weak evidence from HITS-CLIP, PMID 19536157 (4):
- HLX (H2.0 like homeobox)
- PXDC1 (PX domain containing 1)
- SOWAHA (sosondowah ankyrin repeat domain family member A)
- THBS2 (thrombospondin 2)

Weak evidence from HITS-CLIP, PMID 23313552 (4):
HBS1L, SLC10A6, MOB3A, GXYLT2

Weak evidence from HITS-CLIP, PMID 23706177 (1):
- EVC (EvC ciliary complex subunit 1)

Weak evidence from HITS-CLIP, PMID 23824327 (12):
CBS, CBX8, HEXA, MOB1B, MSI1, NLRC3, NR2F6, PRECSIT, SAMD9L, SHB, SYNJ2BP, USF2

Weak evidence from HITS-CLIP, PMID 24906430 (1):
BICD2

Weak evidence from HITS-CLIP, PMID 28735896 (1):
- LHFPL4 (LHFPL tetraspan subfamily member 4)

Weak evidence from PAR-CLIP, PMID 20371350 (20):
AGO2, ARMC12, CACNA1C, CDADC1, CELSR2, COL1A2, CPNE2, DIPK2B, GOSR1, GPR173, HNRNPA3, IL21R, KLK10, LINC02907, LPCAT3, NAT10, PCSK9, RGS19, RIMBP3C, TMEM109

Weak evidence from PAR-CLIP, PMID 21572407 (2):
TRIM44, PHF8

Weak evidence from PAR-CLIP, PMID 22012620 (5):
- ADRA2B (adrenoceptor alpha 2B)
- AP1G1 (adaptor related protein complex 1 subunit gamma 1)
- CDKN1A (cyclin dependent kinase inhibitor 1A)
- IER5 (immediate early response 5)
- PFN1 (profilin 1)

Weak evidence from PAR-CLIP, PMID 22100165 (3):
- GTPBP4 (GTP binding protein 4)
- RGS6 (regulator of G protein signaling 6)
- SFRP1 (secreted frizzled related protein 1)

Weak evidence from PAR-CLIP, PMID 22291592 (3):
ADAMTS14, DYRK1B, RPS6KA2

Weak evidence from PAR-CLIP, PMID 23446348 (8):
- FLOT1 (flotillin 1)
- MAPRE1 (microtubule associated protein RP/EB family member 1)
- YIPF4 (Yip1 domain family member 4)
- CDKN1B (cyclin dependent kinase inhibitor 1B)
- NAGK (N-acetylglucosamine kinase)
- RTL8A (retrotransposon Gag like 8A)
- FAM168A (family with sequence similarity 168 member A)
- SPRING1 (SREBF pathway regulator in golgi 1)

Weak evidence from PAR-CLIP, PMID 23592263 (66):
ABCC5 ADCY9 ARRB1 ASCL2 ASPH B4GALT5 C19orf47 CARD10 CASKIN1 CLSTN1 COX15 DAZAP2 DIRAS1 DTX2 EFNA1 EIF5AL1 ERC1 FASTK FTSJ3 GNAI2 GRINA HAND2 HDAC5 HIC2 HMX1
ICOSLG IDS IGFBP4 KIF5A LDB1 LGALS3BP LIMD2 MARCKSL1 MARK2 MAT1A MFRP MSN NFASC NHERF2 PER3 PGPEP1 PHYHIP PRR12 PSMD3 QSOX2 RAC1 RALGAPA2 RPRM SCARF2 SEPTIN8
SHISA6 SLC19A3 SLC47A1 SUMO1 SYNGR1 TIPE3 TMEM81 TRAF6 UBFD1 UBTF UNC13A VPS35 YWHAZ ZNF561 ZNF740 ZNF8

Weak evidence from PAR-CLIP, PMID 24398324 (3):
- ABCF2 (ATP binding cassette subfamily F member 2)
- HOXC6 (homeobox C6)
- SRCAP (Snf2 related CREBBP activator protein)

Weak evidence from PAR-CLIP, PMID 26701625 (54):
DUSP14, SECISBP2L, RAB11B, TOR4A, CAMTA2, DDA1, ZNF787, SIN3A, CAPN1, GTPBP1, BRD2, AMOTL2, AP1B1, NACC1, PSAP, LARP1, CHERP, TRMU, MAFK, RHBDD1, NBL1, CAPS, E2F1, SH3BP1, PTPA,
SSU72, EEF2, FAM53C, NPLOC4, GPAT4, NECTIN1, PPP2R2A, HOXB6, C8orf82, DCAKD, ADGRL1, NR1H2, FKBP8, MNT, NCS1, C10orf95, GET3, ING4, UBE2D3, PLEKHM1, GPS1, SCAMP4, ARL8A, HMGA1, CBX5,
MICOS10-NBL1, HSP90AB1, WASF2, EIF5A

Weak evidence from PAR-CLIP, PMID 27292025 (9):
CLSTN2, GIPC1, GPRC5B, MDK, MSC, MYBL2, NIPAL3, SLC6A4, TMEM184B
